Reaction: O2 + Reduced acceptor + Stearoyl-[acyl-carrier protein] <-> 2 H2O + Acceptor + Oleoyl-[acyl-carrier protein] (SABIO-RK)
Pathways: Biosynthesis of unsaturated fatty acids; Fatty acid biosynthesis; Fatty acid metabolism
KEGG Reaction: R03370